Automatic matches of the figure's words to Homo sapiens gene names (unchecked): EOS, COPD, HDAC2, NR1D1, MTOR

Caption: A proposed algorithm for biomarker-driven stratification and targeted therapies in COPD. A clinical decision tree designed to overcome the limitations of non-selective broad-spectrum treatments. Based on biomarker assessments, COPD patients with frequent exacerbations can be stratified into distinct endotypes. (Left Branch) Patients with high type 2 inflammation signatures (blood eosinophils ≥ 300 cells/μL, high FeNO) are optimal candidates for biologics targeting Th2 pathways, including dupilumab (added to ICS+LABA/LAMA in patients with inadequate control). (Right Branch) Patients with non-type 2/IL-17-high signatures (blood eosinophils < 300 cells/μL, high sputum neutrophils) represent a corticosteroid-resistant endotype. For this subpopulation, a multimodal therapeutic strategy is proposed: (1) upstream blockade via anti-IL-23 or Anticalins to safely curtail pathogenic Th17 cells; (2) precision downstream targeting via ACT1 or p38 MAPK inhibitors to uncouple tissue toxicity from host defense; (3) remodeling and combination therapies utilizing macrolides, NR1D1 agonists, and mTOR inhibitors to restore corticosteroid sensitivity, circadian rhythm, and autophagy; and (4) alarmin-targeted combination therapies using anti-TSLP or anti-IL-33 biologics to address upstream epithelial-derived signals that bridge type 2 and non-type 2 inflammation, ultimately achieving disease modification. Of note, patients with ACO may exhibit features of both endotypes, including elevated blood eosinophils coexisting with active IL-17A signaling, and may require dual-pathway strategies rather than allocation to a single branch. The therapeutic window for targeted intervention is limited to the stage when active inflammatory signaling still drives ongoing tissue injury; once irreversible small airway loss has occurred, anti-cytokine therapy alone cannot reverse architectural destruction. Dashed line indicates that macrolides (e.g., azithromycin), within the targeted therapy module of the right branch, can restore HDAC2 activity and re-sensitize neutrophilic patients to inhaled corticosteroids (ICS), thereby allowing reintroduction of the standard ICS+LABA/LAMA regimen as part of an integrated therapeutic strategy. ACO, Asthma-COPD overlap; ACT1, Activating transcription factor 1; Anticalins, Engineered lipocalin-derived binding proteins; COPD, Chronic obstructive pulmonary disease; Eos, Eosinophils; FeNO, Fractional exhaled nitric oxide; HDAC2, Histone deacetylase 2; ICS, Inhaled corticosteroids; IL-17A/IL-23, Interleukin-17A and Interleukin-23; IL-33, Interleukin-33; IL-4Rα, Interleukin-4 receptor alpha subunit; LABA, Long-acting β2-agonist; LAMA, Long-acting muscarinic antagonist; mTOR, Mammalian target of rapamycin; NR1D1, Nuclear receptor subfamily 1 group D member 1 (Rev-erbα); p38 MAPK, p38 mitogen-activated protein kinase; Th2/Th17, T helper 2 and T helper 17 cells; TSLP, Thymic stromal lymphopoietin
Paper: Dual role of IL-17A in COPD: amplifier of inflammatory cascades and mediator of airway remodeling and alveolar destruction. Lanying Zhang, et al. Front Immunol. 2026 May 29;17(NA). PMC13259737, F3
Pathway figure: Proposed algorithm for biomarker-driven stratification and targeted therapies in COPD
